Ligand: Cytl1
Organism: Mus musculus

Receptors in cell-cell communication lists:
- Ccr2 (C-C chemokine receptor type 2): listed by ConnectomeDB2025, LIANA mouse consensus; PMID 27084102